(+)-Bisdechlorogeodin (cpd12242) in ModelSEED biochemistry

formula C17H14O7, charge 0, mass 0.0; SMILES COC(=O)C1=CC(=O)C=C(OC)[C@@]12Oc1cc(C)cc(O)c1C2=O; InChIKey JCMPRFCVZKOFIT-KRWDZBQOSA-N

Synonyms: (2S)-bisdechlorogeodin; methyl (2S)-4-hydroxy-6-methyl-4'-oxo-3H-spiro[1-benzofuran-2,1'-cyclohexa[2,5]diene]-2'-carboxylate

KEGG C03036; MetaCyc CPD-1901; ChEBI 15390

Formed in:
- O2 + 2 Sulochrin => 2 H2O + 2 (+)-Bisdechlorogeodin (rxn05765, EC 1.21.3.4)
Consumed in:
- H2O + (+)-Bisdechlorogeodin <=> H+ + asterrate (rxn44700)